Possible Homo sapiens genes, matched automatically to the figure's text: SRF, CFTR, YY1, EBP

Caption: Schematic model depicting potential mechanism that might contribute to epithelial-specific regulation of the CFTR gene. In this model, arrows and bubbles marked in gray indicate multiple potential SRF-mediated regulation pathways, such as protein–protein interaction and potential induction by the Ras-related GTPases cascades. Blue and pink bubbles indicate trans-factors identified in this study that contribute to the basal CFTR transcriptional activity. Black and double arrow shows the functional antagonism between YY1 and SRF identified in this study through the CFTR-CArG-like element characterization.
Paper: Binding of serum response factor to cystic fibrosis transmembrane conductance regulator CArG-like elements, as a new potential CFTR transcriptional regulation pathway. Céline René, et al. Nucleic Acids Res. 2005;33(16):5271-5290. PMC1216340, Figure 10
Pathway figure: Schematic model depicting potential mechanism that might contribute to epithelial-specific regulation of the CFTR gene
